PPM1M
Organism: Homo sapiens
Identifier: Q96MI6
Protein name: Protein phosphatase 1M

Regulation collected from pathway and interaction resources:
1. PAK1 (Serine/threonine-protein kinase PAK 1) inhibits PPM1M [Adhesome; PMID 11864573]
2. FOXP3 (Forkhead box protein P3) regulates transcription of PPM1M [HTRIdb; PMID 20554955]
3. Binding partners, no direction known: ARHGEF6 [Adhesome, Wang; PMID 11864573]

Intercellular roles and location: intracellular